A compound

Properties
Formula: C6H10O8
Exact mass: 210.0376
Mol weight: 210.14

Reactions
D-Galacturonate + NAD+ + H2O <=> this compound + NADH + H+ (R01981)
Feruloyl-CoA + this compound <=> CoA + O-Feruloylgalactarate (R03727, EC 2.3.1.130)
this compound <=> 5-Dehydro-4-deoxy-D-glucarate + H2O (R05608, EC 4.2.1.42)
this compound <=> (2S,3R)-2,3-Dihydroxy-5-oxohexanedioate + H2O (R11077, EC 4.2.1.158)

Pathways
Ascorbate and aldarate metabolism (map00053)
Metabolic pathways (map01100)

Classification
Lipids > FA  Fatty acyls > FA01 Fatty Acids and Conjugates > FA0117 Dicarboxylic acids

The compound described above: D-Galactarate
KEGG compound C00879
Also called: D-Mucic acid; D-Galactaric acid; Galactaric acid; Galactarate; Mucic acid

Cross-references
CAS: 526-99-8
PubChem: 4135
ChEBI: 30852
LIPIDMAPS: LMFA01170107
PDB-CCD: GAE[PDBj]
J-GLOBAL: J6.665F
